si:dkey-243i1.1 (ZFIN:ZDB-GENE-030131-6399)
Organism: Danio rerio
Type: Gene Ontology causal activity model

Annotated activities:
- si:dkey-243i1.1 acts causally upstream of or within cranial skeletal system development [mutant phenotype: PMID 29138412]